Automatic matches of the figure's words to Homo sapiens gene names (unchecked): JAK2, TLR4, MYD88, KEAP1, MLKL, STAT3

Caption: Activated intracellular signaling pathways in acute pancreatitis and their inhibition by natural compounds. Abbreviations: JAK2, Janus kinase 2; STAT3, signal transducer and activator of transcription 3; MAPK, mitogen-activating protein; TLR4, Toll-like receptor 4; JNK, c-Jun N-terminal kinase; NF-κB, nuclear factor kappa-B; Nrf2, nuclear factor E2-related factor 2; HO-1, heme oxygenase-1; ROS, reactive oxygen species; MLKL, mixed lineage kinase domain-like
Paper: Natural Compounds for the Treatment of Acute Pancreatitis: Novel Anti-Inflammatory Therapies. Wenkai Jiang, et al. Biomolecules. 2024 Sep;14(9). PMC11430608, F3
Pathway figure: Activated intracellular signaling pathways in acute pancreatitis and their inhibition by natural compounds
